One subsystem of iECBD_1354, a genome-scale metabolic model of Escherichia coli 'BL21-Gold(DE3)pLysS AG': 9 reactions and 10 genes.

1. Glycolaldehyde dehydrogenase, EC 1.2.1.21
   Glycolaldehyde + H2O + Nicotinamide adenine dinucleotide → Glycolate + 2 H+ + Nicotinamide adenine dinucleotide - reduced  (cytosol)
   Genes: ECBD_2225

2. Aminomethyltransferase, EC 2.1.2.10
   5-Formyltetrahydrofolate + H+ → H2O + 5,10-Methenyltetrahydrofolate  (cytosol)
   Genes: ECBD_0826

3. Methenyltetrahydrofolate cyclohydrolase, EC 3.5.4.9, 1.5.1.15
   H2O + 5,10-Methenyltetrahydrofolate ⇌ 10-Formyltetrahydrofolate + H+  (cytosol)
   Genes: ECBD_3129

4. Formyltetrahydrofolate deformylase, EC 3.5.1.10
   10-Formyltetrahydrofolate + H2O → Formate + H+ + 5,6,7,8-Tetrahydrofolate  (cytosol)
   Genes: ECBD_2390

5. Formate-tetrahydrofolate ligase, EC 6.3.4.3
   ATP + Formate + 5,6,7,8-Tetrahydrofolate → 10-Formyltetrahydrofolate + ADP + Phosphate  (cytosol)

6. Glycine Cleavage System, EC 1.4.4.2, 1.8.1.4, 2.1.2.10
   Glycine + Nicotinamide adenine dinucleotide + 5,6,7,8-Tetrahydrofolate → CO2 + 5,10-Methylenetetrahydrofolate + Nicotinamide adenine dinucleotide - reduced + Ammonium  (cytosol)
   Genes: ECBD_0833 and ECBD_0834 and ECBD_0832 and ECBD_3503

7. Methylenetetrahydrofolate dehydrogenase (NADP), EC 1.5.1.5
   5,10-Methylenetetrahydrofolate + Nicotinamide adenine dinucleotide phosphate ⇌ 5,10-Methenyltetrahydrofolate + Nicotinamide adenine dinucleotide phosphate - reduced  (cytosol)
   Genes: ECBD_3129

8. Tetrahydrofolate aminomethyltransferase, EC 2.1.2.10
   H2O + 5,10-Methenyltetrahydrofolate → 5-Formyltetrahydrofolate + H+  (cytosol)
   Genes: ECBD_1133

9. 5,10-methylenetetrahydrofolate reductase (NADH), EC 1.5.1.20
   2 H+ + 5,10-Methylenetetrahydrofolate + Nicotinamide adenine dinucleotide - reduced → 5-Methyltetrahydrofolate + Nicotinamide adenine dinucleotide  (cytosol)
   Genes: ECBD_4082

Genes: ECBD_0826, ECBD_2390, ECBD_2225, ECBD_0833, ECBD_0834, ECBD_0832, ECBD_3503, ECBD_3129, ECBD_4082, ECBD_1133

Subsystem: Folate Metabolism